# Isobenzan
KEGG compound C18960
Also called: Telodrin

[Properties]
* Formula: C9H4Cl8O
* Exact mass: 407.7770
* Mol weight: 411.74

[Classification]
* Pesticides > Obsolete pesticides > Insecticides > Organochlorine insecticides

[Cross-references]
* CAS: 297-78-9
* PubChem: 124489632
* ChEBI: 82099
